Organism: Mus musculus

Ligands in cell-cell communication lists:
1. Mia (Melanoma-derived growth regulatory protein): listed by Baccin 2020, LIANA mouse consensus, OmniPath ligrecextra; GrowthFactor; secreted ligand; curators' verdict: not expressed; PMID 19200257
2. Cdh12 (Cadherin-12): listed by NicheNet v1; predicted
3. Cdh15 (Cadherin-15): listed by NicheNet v1; predicted
4. Cdh6 (Cadherin-6): listed by NicheNet v1; predicted
5. Cdh9 (Cadherin-9): listed by NicheNet v1; predicted
6. D6RFS9: listed by OmniPath ligrecextra; PMID 19200257
7. Fgf21 (Fibroblast growth factor 21): listed by NicheNet v1; predicted
8. Otor (Otoraplin): listed by Cain 2020

Receptor: Cdh7
Protein name: Cadherin-7